Pathway figure: Application of Small Molecules in the Central Nervous System Direct Neuronal Reprogramming
Paper: Application of Small Molecules in the Central Nervous System Direct Neuronal Reprogramming. Jingyi Wang, et al. Front Bioeng Biotechnol. 2022;10:799152. PMC9301571, F2
Candidate Homo sapiens genes, from OCR of the figure and alias matching: SAG, MTOR, SHH
Candidate Mus musculus genes, from OCR of the figure and alias matching: Sag, Mtor, Shh

Caption: The signaling pathways of direct neuron reprogramming by small molecules. DAPT: N-[N-(3,5-difluorophenacetyl)-L-alanyl]-S-phenylglycine t-butyl ester; SAG: SHH activator smoothened agonist; VPA: Valproic acid. BMP/Smad pathway: bone morphogenetic protein/Smad pathway; cAMP/PKA pathway: cyclic adenosine monophosphate/protein kinase A system pathway; JAK-STAT pathway: Janus kinase-signal transducer and activator of transcription pathway; JNK pathway: Jun N-terminal Kinase pathway; mTOR pathway: Mammalian Target of Rapamycin pathway; P38 MAPK pathway: P38 mitogen-activated protein kinase pathway; ROCK pathway: Rho-associated protein kinase pathway; SHH pathway: Sonic Hedgehog pathway; TGF-β pathway: transforming growth factor-beta pathway; Wnt/GSK-3 pathway: (Wingless/integrated)/glycogen synthase kinase 3 pathway.
